Source: MetaCyc pathway diagram

Processes:
1. succinate + acetyl-CoA => acetate + succinyl-CoA
   catalysed by: AarC
2. NADPH + succinyl-CoA + H+ <=> succinate semialdehyde + NADP+ + coenzyme A
   catalysed by: Scr; SucD; malonyl-coenzyme A reductase / succinyl-CoA reductase
3. succinate semialdehyde + NADH + H+ => NAD+ + 4-hydroxybutanoate
   catalysed by: AbfH; 4-hydroxybutyrate dehydrogenase (needs or is activated by Cu2+, Fe3+) (inhibited by O2)
4. 4-hydroxybutanoate + acetyl-CoA => acetate + 4-hydroxybutanoyl-CoA
   catalysed by: AbfT; OrfZ
5. 4-hydroxybutanoyl-CoA <=> H2O + crotonyl-CoA
   catalysed by: 4-hydroxybutanoyl-CoA dehydratase; AbfD; 4-hydroxybutyryl-CoA dehydratase; Hbd
6. crotonyl-CoA + a reduced electron-transfer flavoprotein <=> H+ + butanoyl-CoA + an oxidized electron-transfer flavoprotein
   catalysed by: Bcd; SCAD; butyryl-CoA dehydrogenase
7. butanoate + acetyl-CoA <=> acetate + butanoyl-CoA
   catalysed by: acetate CoA-transferase

Pathway name: succinate fermentation to butanoate

Identifier: PWY-5677
